Dlgap2: innate immunity interactions
Curated in InnateDB. Organism: Mus musculus.

- Zfp322a interacts with Dlgap2 (physical association; Dlgap2 dna). chromatin immunoprecipitation array, embryonic stem cell line, PMID 24550733